Reaction: thiosulfate (MNXM1094289) + 2 hydrogen sulfide (MNXM1366460) + sulfite (MNXM726339) = 5 elemental sulfur (MNXM2820) + O2 (MNXM735438) + 4 H2O (WATER)
Not balanced or not checked.
Compounds:
- thiosulfate (MNXM1094289; chebi:33542), HO3S2, charge -1, SMILES [H]SS(=O)(=O)[O-]
- hydrogen sulfide (MNXM1366460; chebi:29919), HS, charge -1, SMILES [H][S-]
- sulfite (MNXM726339; chebi:17359), O3S, charge -2, SMILES O=S([O-])[O-]
- elemental sulfur (MNXM2820; chebi:33403)
- O2 (MNXM735438; chebi:15379), O2, charge 0, SMILES O=O
- H2O (WATER; mnx:WATER), H2O, charge 0, SMILES [H]O[H]

The same reaction in each source database:
- ModelSEED: 4 H2O + O2 + 5 Elemental-Sulfur = 3 H+ + Sulfite + 2 H2S + H2S2O3

Names: RXN-8226.c

Source identifiers: ModelSEED rxn24706
MetaNetX MNXR177130
